Modulation of Adult Leydig Cell Function Subsequent to Estradiaol Activation in the Fetal Testis
Adverse outcome pathway 67, AOP-Wiki. Short name: Decreased Fetal Testosterone 2

Events in order:
1. Molecular initiating event: Decreased testosterone by the fetal Leydig cells, Increased estradiol [cellular level]
2. Molecular initiating event: Decreased testosterone by the fetal Leydig cells, Activation by other estradiol agonists [cellular level]
3. Key event: Decreased testosterone by the fetal Leydig cells, Increased COUP-TFII in fetal Leydig cells [cellular level]
4. Key event: decreased testosterone by fetal Leydig cells, Dysgenesis of fetal Leydig cells [organ level]
5. Key event: Decreased, Chicken Ovalbumin Upstream Promoter Transcription Factor II (COUP-TFII) [cellular level]
6. Adverse outcome: Decreased sperm quantity / quality in the adult, Decreased fertility [individual level]

Taxa (evidence): Rattus norvegicus (high)
Life stages: Foetal (high), Adult, reproductively mature (moderate)
Sex: Male (high)